Pathway figure: Protein pathway driving the migraine process at the tripartite synapse
Paper: The Revolution in Migraine Genetics: From Aching Channels Disorders to a Next-Generation Medicine. Simona Pellacani, et al. Front Cell Neurosci. 2016;10:156. PMC4904011, F1
Possible Homo sapiens genes, matched automatically to the figure's text: MT-CO2, ASTN2, MEF2D, FHL5, SNAP25, PRRT2

Caption: Protein pathway driving the migraine process at the tripartite synapse. The illustration depicts different proteins at the tripartite synapse possibly involved in glutamatergic dysfunction in migraine (see text for details). Cav2.1 (CACNA1A; red) dysfunction at presynaptic terminals of glutamatergic neurons leads to altered Ca2+ influx and enhanced glutamate release by vesicles into the synaptic cleft, favoring the activation and propagation of cortical spreading depression (CSD) in familial hemiplegic migraine 1 (FHM1). Na+/K+-ATPase (ATP1A2; green) at the astrocyte plasma membrane utilizes ATP hydrolysis to exchange Na+ for K+ ions, generating a Na+ gradient that helps to modulate the glutamate re-uptake by glial excitatory amino acid transporter 1 (EAAT1; SLC1A3; yellow) and EAAT2 (SLC1A2; cyan). Loss-of-function of Na+/K+-ATPase (FHM2), as well as of EAAT1, slows the clearance of glutamate leading to increased cortical excitability that favors the initiation and propagation of CSD. The activity of EAAT2 also contributes to glutamate clearance, and is downregulated by mutations in astrocyte elevated gene-1 (AEG-1) (MTDH; dashed line), one of the candidate genes emerging from genome-wide association (GWA) studies. NaV1.1 channels (SCN1A, FHM3; purple) are essential for the generation and propagation of action potentials. FHM3-associated mutations can reduce firing of inhibitory interneurons, or accelerate the recovery of the channel after fast inactivation, causing high-frequency firing of presynaptic glutamatergic neurons. PRRT2 (pink) also affects the glutamate signaling pathway, through defective interaction with SNAP25 (forest green) and the ionotropic glutamate receptor AMPA1 (termed GRIA1; gray with pale pink border), resulting in increased glutamate release. Defective membrane expression of the Na(+)-HCO(3)(-) cotransporter NBCe1 (SLC4A4; orange) may affect the uptake of HCO3- into astrocytes leading to altered activity of pH-sensitive NMDA receptors (gray). Both AMPA and NMDA receptors are also directly modulated by LRP1 (dark pink), which is cleaved by a metalloproteinase that is encoded by another migraine-susceptibility gene, MMP16 (fluorescent green). Synaptic activity is also influenced by other proteins thought to contribute to migraine pathophysiology, such as the nuclear transcription factors MEF2D and FHL5, the serine-threonine kinase TGFBR2 (aquamarine), and ASTN2 (fuchsia), a protein related to ASTN1 (pale lilac) and thought to influence neuronal migration. All these mechanisms, when defective, may affect the glutamate signaling pathway, possibly leading to neuronal hyperexcitability predisposing to migraine. The illustration also shows the pathway that starts from the CSD-driven opening of PANX1 channels (lilac) and triggers the inflammatory cascade and subsequent trigeminovascular sensitization. Signaling to PANX1 leads to caspase 1 activation that, in turn, stimulates the release of high-mobility group box 1 (HMGB1) proteins and the activation of the transcription factor nuclear factor κB (NF-κB) in astrocytes. This may lead to local increase in vasoactive inflammatory mediators and sensitization of pain-relevant brainstem regions.
